# ASAP3
Organism: Homo sapiens
Identifier: Q8TDY4
Protein name: Arf-GAP with SH3 domain, ANK repeat and PH domain-containing protein 3

Regulation collected from pathway and interaction resources:
1. EGFR (Epidermal growth factor receptor) activates ASAP3 [PhosphoSite, SIGNOR, iPTMnet; PMID 23776207]
2. STK26 (Serine/threonine-protein kinase 26) activates ASAP3 [PhosphoSite, RLIMS-P, SIGNOR, iPTMnet; PMID 28808054]
3. Signalling regulators without a cited paper, each activates ASAP3: ACVR2B, BMPR1A, BMPR1B, BTK, CAMK1D, CDK5, CSNK1A1, CSNK1A1L, CSNK1E, CSNK1G1, CSNK2A1, DDR1, DYRK4, FGFR4, GRK5, HIPK4, MAP2K7, MAPK1, MAPK10, MAPK12, MAST1, NEK8, NEK9, NPR2, PAK1, PDPK1, PIM1, PKN1, PRKAA2, PRKCI, PRKCZ, PTK2B, RAF1, RIPK3, RPS6KA2, RPS6KA5, RPS6KB1, SRPK2, STK24, STK25, TNNI3K, WNK1 [Wang]; BMX, FYN, YES1 [PhosphoNetworks, Wang]
4. AR (Androgen receptor) regulates transcription of ASAP3 [HTRIdb; PMID 20610535]
5. Phosphorylation at Tyr34 by EGFR [PhosphoSite, SIGNOR; PMID 23776207]
6. Phosphorylation at Thr545 by STK26 [PhosphoSite, RLIMS-P, SIGNOR; PMID 28808054]
7. Binding partners, no direction known: CRK [Adhesome, HINT, IntAct; PMID 19380743, 26871637, 33961781]

Intercellular roles and location: intracellular
NetPath pathways: Epidermal growth factor receptor (EGFR)